iYali: Cysteine and methionine metabolism
Organism: Yarrowia lipolytica
9 reactions and 12 genes.

1. 2,3-diketo-5-methylthio-1-phosphopentane degradation reaction, EC 1.13.11.54, 3.1.3.77
   5-(methylsulfanyl)-2,3-dioxopentyl phosphate + 3 H2O => 4-methylthio-2-oxobutanoate + formate + 6 H+ + phosphate  (cytoplasm)
   Genes: YALI0D16797g and YALI0A14498g
   Evidence: PMID 14506228
   Note: Reaction included due to orthology with S. cerevisiae gene, added by getModelFromHomology

2. 5'-methylthioadenosine phosphorylase, EC 2.4.2.28
   5'-S-methyl-5'-thioadenosine + phosphate => adenine + S-methyl-5-thio-alpha-D-ribose 1-phosphate  (cytoplasm)
   Genes: YALI0B13420g
   Evidence: PMID 14506228
   Note: Reaction included due to orthology and bidirectional BLAST with S. cerevisiae gene, added by getModelFromHomology

3. homoserine O-trans-acetylase, EC 2.3.1.31
   acetyl-CoA + L-homoserine => CoA + O-acetyl-L-homoserine  (cytoplasm)
   Genes: YALI0E00836g
   Evidence: PMID 16232856
   Note: Reaction included due to orthology and bidirectional BLAST with S. cerevisiae gene, added by getModelFromHomology

4. O-succinylhomoserine lyase (elimination), EC 2.5.1.48
   O-succinyl-L-homoserine => 2-oxobutanoate + ammonium + succinate  (cytoplasm)
   Genes: YALI0C22088g or YALI0D17402g
   Note: Reaction curated by previous model reconstruction (iNL895, iYL619_PCP, etc.)

5. L-Serine hydro-lyase, EC 4.3.1.17
   L-serine => dehydroalanine + H2O  (cytoplasm)
   Genes: YALI0E10307g or YALI0B16214g
   Note: Reaction included from KEGG

6. adenosylhomocysteinase, EC 3.3.1.1
   H2O + S-adenosyl-L-homocysteine => adenosine + L-homocysteine  (cytoplasm)
   Genes: YALI0F11759g
   Evidence: PMID 15556636
   Note: Reaction included due to orthology and bidirectional BLAST with S. cerevisiae gene, added by getModelFromHomology

7. homocysteine S-methyltransferase, EC 2.1.1.10
   L-homocysteine + S-adenosyl-L-methionine => H+ + L-methionine + S-adenosyl-L-homocysteine  (cytoplasm)
   Genes: YALI0F25641g
   Evidence: PMID 11013242
   Note: Reaction included due to orthology with S. cerevisiae gene, added by getModelFromHomology

8. methionine adenosyltransferase, EC 2.5.1.6
   ATP + H2O + L-methionine => diphosphate + phosphate + S-adenosyl-L-methionine  (cytoplasm)
   Genes: YALI0B14509g
   Evidence: PMID 194884
   Note: Reaction included due to orthology and bidirectional BLAST with S. cerevisiae gene, added by getModelFromHomology

9. adenosylmethionine decarboxylase, EC 4.1.1.50
   H+ + S-adenosyl-L-methionine => CO2 + S-adenosylmethioninamine  (cytoplasm)
   Genes: YALI0E20361g
   Evidence: PMID 3087344
   Note: Reaction included due to orthology with S. cerevisiae gene, added by getModelFromHomology

Genes: YALI0D16797g, YALI0A14498g, YALI0B13420g, YALI0F11759g, YALI0E20361g, YALI0F25641g, YALI0E00836g, YALI0B14509g, YALI0C22088g, YALI0D17402g, YALI0E10307g, YALI0B16214g